# Cysteine desulfurase (iscS, PA3814); also called NifS protein homolog, ThiI transpersulfidase

Organism: Pseudomonas aeruginosa PAO1
Location: Cytoplasm (Probable)
General function: Involved in metabolic process
Specific function: Catalyzes the removal of elemental sulfur and selenium atoms from cysteine and selenocysteine to produce alanine. Functions as a sulfur delivery protein for NAD, biotin and Fe-S cluster synthesis. Transfers sulfur on 'Cys-456' of thiI in a transpersulfidation reaction. Transfers sulfur on 'Cys-19' of tusA in a transpersulfidation reaction. Functions also as a selenium delivery protein in the pathway for the biosynthesis of selenophosphate

## Reactions
an S-sulfanyl-[L-cysteine desulfurase] + an unsulfurated [sulfur carrier] => L-cysteine desulfurase + a sulfurated [sulfur carrier]
[Enzyme]-cysteine + L-Cysteine <=> [Enzyme]-S-sulfanylcysteine + L-Alanine
L-Cysteine + an [L-cysteine desulfurase] L-cysteine persulfide => an [L-cysteine desulfurase] L-cysteine persulfide + L-Alanine
L-Cysteine + IscS sulfur acceptor protein => L-Alanine + IscS with bound sulfur
L-Cysteine + acceptor => L-Alanine + S-sulfanyl-acceptor
an S-sulfanyl-[cysteine desulfurase]-[disordered-form scaffold protein] complex => a [cysteine desulfurase]-S-sulfanyl-[disordered-form scaffold protein] complex
an S-sulfanyl-[cysteine desulfurase]-S-sulfanyl-[disordered-form scaffold protein] complex => a [cysteine desulfurase]-(S-sulfanyl)2-[disordered-form scaffold protein] complex
[2Fe-1S] desulfurated iron-sulfur cluster + IscS with bound sulfur + IscU scaffold protein => 4 Hydrogen ion + IscS sulfur acceptor protein + IscU with bound [2Fe-2S] cluster
FADH2 + 2 Iron + 2 IscS with bound sulfur + IscU scaffold protein => FAD + 6 Hydrogen ion + 2 IscS sulfur acceptor protein + IscU with bound [2Fe-2S] cluster
FADH2 + 2 Iron + 2 IscS with bound sulfur + IscU with bound [2Fe-2S] cluster => FAD + 6 Hydrogen ion + 2 IscS sulfur acceptor protein + IscU with two bound [2Fe-2S] clusters
an S-sulfanyl-[cysteine desulfurase]-[disordered-form scaffold protein] complex => a [cysteine desulfurase]- S-sulfanyl-[disordered-form scaffold protein] complex
an S-sulfanyl-[cysteine desulfurase]- S-sulfanyl-[disordered-form scaffold protein] complex => a [cysteine desulfurase]-( S-sulfanyl) 2-[disordered-form scaffold protein] complex

## Metabolites
1-Deoxy-D-xylulose 5-phosphate; 4-Methyl-5-(2-phosphoethyl)-thiazole; Adenosine monophosphate; Adenosine triphosphate; Carbon dioxide; Dehydroglycine; FAD; FADH2; Hydrogen ion; Iron; L-Alanine; L-Cysteine; NAD; NADH; NADP; NADPH; Pyrophosphate; Water

## Gene Ontology
Function: binding; catalytic activity; cofactor binding; cysteine desulfurase activity; pyridoxal phosphate binding; sulfurtransferase activity; transferase activity; transferase activity, transferring sulfur-containing groups
Process: cellular amino acid and derivative metabolic process; cellular amino acid metabolic process; cellular metabolic process; cysteine metabolic process; metabolic process; sulfur amino acid metabolic process